Organism: Homo sapiens

Complexes listed under this subunit:
1. mitochondrial alpha-ketoglutarate dehydrogenase complex: BCKDK, [this subunit], BCKDHA, BCKDHB [Compleat; PMID 2022752, 1429740, 7883996, 11839747]

Subunit: DBT